Graphical summary of LRP6‐YAP signaling pathway
PMC7507029

Automatic matches of the figure's words to Homo sapiens gene names (unchecked): LRP6, OGT, LATS1, LATS2, MST1
